diterpene phytoalexins precursors biosynthesis

Organisms with evidence: Oryza sativa, Oryza sativa
Source: PlantCyc 17.0

Identifier: PWY-2981
Pathway class: Terpenoid Phytoalexin Biosynthesis; Diterpenoid Biosynthesis
Expected taxonomic range: Poaceae
References: PMID 15341631, 14675427, 15280039, 16215852, 11149940

Summary:
General information: Phytoalexins are low-molecular weight compounds that are synthesized and accumulated in plants after exposure to microorganisms. They have been suggested to serve as plant antibiotics in the defense systems of plants [PMID 11149940]. Biosynthesis of phytoalexins is induced in infected leaves of rice plants. Four structurally distinct types of polycyclic diterpenes, oryzalexins A-F, (-)-phytocassanes A-E, momilactones A and B, and oryzalexin S, have been identified as phytoalexins in the infected rice leaves. The diterpenes ent-cassa-12,15-diene, ent-sandaracopimara-8(14),15-diene, 9β-pimara-7,15-diene and stemar-13-ene are thought to be the precursors to phytocassanes A-E, oryzalexins A-F, momilactones A&B and oryzalexin S, respectively [PMID 14675427]. About this pathway: This branched pathways starts with the cyclization of geranylgeranyl diphosphate into ent-copalyl diphosphate and syn-copalyl diphosphate. The catalytic conversion of these two compounds into the four diterpene hydrocarbons is achieved by diterpene cyclases thought to play key roles in the biosynthesis of rice diterpenoid phytoalexins.

Reactions in order:
1. geranylgeranyl pyrophosphate => 9α-copalyl pyrophosphate (EC 5.5.1.14; RXN-8528)
   enzyme: syn-copalyl-diphosphate synthase, encoded by Pavir.2KG192900, Zm00001eb415420
   enzyme: syn-copalyl diphosphate synthase [Oryza sativa], encoded by Cyc1 (CYC1); evidence: PMID 15341631. Note: The OsCyc1 gene isolated from Oryza sativa encodes an syn-copalyl diphosphate synthase (ent-CPD synthase). This recombinant enzyme expressed as a GST-fusion in E.coli was shown to convert geranylgeranyl diphosphate (GGDP) into syn-copalyl diphosphate. OsCyc1 is specifically involved in phytoalexins biosynthesis.
   enzyme: syn-copalyl-diphosphate synthase [Zea mays], gene not recorded (protein Zm00001d024512_P004)
   enzyme: syn-copalyl-diphosphate synthase [Setaria italica], encoded by Seita.1G203600
2. 9α-copalyl pyrophosphate => 9β-stemod-13(17)-ene + pyrophosphate (EC 4.2.3.34; RXN-9291)
   enzyme: stemod-13(17)-ene synthase [Setaria italica], encoded by Seita.2G144400
   enzyme: stemod-13(17)-ene synthase [Oryza sativa], encoded by KS11; evidence: PMID 16256063. Note: The KS11 gene was cloned from Oryza sativa Japonica Group based on its similarity to a gene encoding another diterpene cyclase, kaurene synthase. The protein was expressed and purified as a fusion to GST. The enzyme is highly specific for its substrate, and produces stemod-13(17)-ene synthase, a diterpenoid that has not yet been reported to occur or to be a precursor of any secondary metabolite in rice.
3. 9β-stemod-13(17)-ene + a reduced [NADPH-hemoprotein reductase] + dioxygen => 9β-stemod-13(17)-en-19-ol + an oxidized [NADPH-hemoprotein reductase] + H2O (RXN-15438)
   enzyme: cytochrome P450 dependent 9β-stemod-13(17)-ene monooxygenase [Oryza sativa], encoded by CYP99A3; activated by (-)-jasmonate; evidence: PMID 21175892, 17872948. Note: Utilizing the recoded and N-terminally modified gene of CYP999A3 from Oryza sativa and expressing the rCYP99A3 in E. coli the molecular function of the cytochrome P450 dependent CYP99A3 as a 9β-pimara-7,15-diene oxidase has been demonstrated. CYP99A3 catalyzes the sequential oxidation of the C-19 methyl group of (-)-9β-pimara-7,15-diene to yield (-)-9β-pimara-7,15-dien-19-oate. Those oxidation steps include the transient formation of an diterpenoid alcohol ((-)-9β-pimara-7,15-dien-19-ol), an diterpenoid aldehyde ((-)-9β-pimara-7,15-dien-19-al) and finally the diterpenoid carboxylic acid |(-)-9β-pimara-7,15-dien-19-oate), considered an early intermediate in the momilactone A synthesis which is supported by its natural occurrence in Oryza sativa. In addition, the C19 transformation appears to be a requirement towards the formation of the 19,6-γ-lactone ring which not only finalizes the core structure of styrene but is also eponymous for the compound. The involvement of CYP99A3 had already been indicated by the strong suppression of momilactone biosynthesis when CYP99A3 was knocked-out in Oryza sativa. CYP99A3 was also able to catalyze the same oxidation sequence with 9β-stemod-13(17)-ene to form 9β-stemod-13(17)-en-19-oate via 9β-stemod-13(17)-en-19-ol and 9β-stemod-13(17)-en-19-al. Although those compounds have not yet been identified in Oryza it might provide indication towards the metabolic fate of the ambiguous 9β-stemod-13(17)-ene.
4. 9β-stemod-13(17)-en-19-ol + a reduced [NADPH-hemoprotein reductase] + dioxygen => 9β-stemod-13(17)-en-19-al + an oxidized [NADPH-hemoprotein reductase] + H2O (RXN-15439)
   enzyme: cytochrome P450 dependent 9β-stemod-13(17)-en-19-ol monooxygenase [Oryza sativa], encoded by CYP99A3; activated by (-)-jasmonate; evidence: PMID 21175892, 17872948. Note: Utilizing the recoded and N-terminally modified gene of CYP999A3 from Oryza sativa and expressing the rCYP99A3 in E. coli the molecular function of the cytochrome P450 dependent CYP99A3 as a 9β-pimara-7,15-diene oxidase has been demonstrated. CYP99A3 catalyzes the sequential oxidation of the C-19 methyl group of (-)-9β-pimara-7,15-diene to yield (-)-9β-pimara-7,15-dien-19-oate. Those oxidation steps include the transient formation of an diterpenoid alcohol ((-)-9β-pimara-7,15-dien-19-ol), an diterpenoid aldehyde ((-)-9β-pimara-7,15-dien-19-al) and finally the diterpenoid carboxylic acid |(-)-9β-pimara-7,15-dien-19-oate), considered an early intermediate in the momilactone A synthesis which is supported by its natural occurrence in Oryza sativa. In addition, the C19 transformation appears to be a requirement towards the formation of the 19,6-γ-lactone ring which not only finalizes the core structure of styrene but is also eponymous for the compound. The involvement of CYP99A3 had already been indicated by the strong suppression of momilactone biosynthesis when CYP99A3 was knocked-out in Oryza sativa. CYP99A3 was also able to catalyze the same oxidation sequence with 9β-stemod-13(17)-ene to form 9β-stemod-13(17)-en-19-oate via 9β-stemod-13(17)-en-19-ol and 9β-stemod-13(17)-en-19-al. Although those compounds have not yet been identified in Oryza it might provide indication towards the metabolic fate of the ambiguous 9β-stemod-13(17)-ene.
5. 9β-stemod-13(17)-en-19-al + a reduced [NADPH-hemoprotein reductase] + dioxygen => 9β-stemod-13(17)-en-19-oate + an oxidized [NADPH-hemoprotein reductase] + H2O (RXN-15440)
   enzyme: cytochrome P450 dependent 9β-stemod-13(17)-en-19-al monooxygenase [Oryza sativa], encoded by CYP99A3; activated by (-)-jasmonate; evidence: PMID 21175892, 17872948. Note: Utilizing the recoded and N-terminally modified gene of CYP999A3 from Oryza sativa and expressing the rCYP99A3 in E. coli the molecular function of the cytochrome P450 dependent CYP99A3 as a 9β-pimara-7,15-diene oxidase has been demonstrated. CYP99A3 catalyzes the sequential oxidation of the C-19 methyl group of (-)-9β-pimara-7,15-diene to yield (-)-9β-pimara-7,15-dien-19-oate. Those oxidation steps include the transient formation of an diterpenoid alcohol ((-)-9β-pimara-7,15-dien-19-ol), an diterpenoid aldehyde ((-)-9β-pimara-7,15-dien-19-al) and finally the diterpenoid carboxylic acid |(-)-9β-pimara-7,15-dien-19-oate), considered an early intermediate in the momilactone A synthesis which is supported by its natural occurrence in Oryza sativa. In addition, the C19 transformation appears to be a requirement towards the formation of the 19,6-γ-lactone ring which not only finalizes the core structure of styrene but is also eponymous for the compound. The involvement of CYP99A3 had already been indicated by the strong suppression of momilactone biosynthesis when CYP99A3 was knocked-out in Oryza sativa. CYP99A3 was also able to catalyze the same oxidation sequence with 9β-stemod-13(17)-ene to form 9β-stemod-13(17)-en-19-oate via 9β-stemod-13(17)-en-19-ol and 9β-stemod-13(17)-en-19-al. Although those compounds have not yet been identified in Oryza it might provide indication towards the metabolic fate of the ambiguous 9β-stemod-13(17)-ene.
6. 9β-stemod-13(17)-ene + a reduced [NADPH-hemoprotein reductase] + dioxygen => 9β-stemod-13(17)-en-19-oate + an oxidized [NADPH-hemoprotein reductase] + H2O (EC 1.14.14.111; RXN-15437)
   enzyme: 9β-stemod-13(17)-ene oxidase [Oryza sativa], encoded by CYP99A3; activated by (-)-jasmonate; evidence: PMID 21175892, 17872948. Note: Utilizing the recoded and N-terminally modified gene of CYP999A3 from Oryza sativa and expressing the rCYP99A3 in E. coli the molecular function of the cytochrome P450 dependent CYP99A3 as a 9β-pimara-7,15-diene oxidase has been demonstrated. CYP99A3 catalyzes the sequential oxidation of the C-19 methyl group of (-)-9β-pimara-7,15-diene to yield (-)-9β-pimara-7,15-dien-19-oate. Those oxidation steps include the transient formation of an diterpenoid alcohol ((-)-9β-pimara-7,15-dien-19-ol), an diterpenoid aldehyde ((-)-9β-pimara-7,15-dien-19-al) and finally the diterpenoid carboxylic acid |(-)-9β-pimara-7,15-dien-19-oate), considered an early intermediate in the momilactone A synthesis which is supported by its natural occurrence in Oryza sativa. In addition, the C19 transformation appears to be a requirement towards the formation of the 19,6-γ-lactone ring which not only finalizes the core structure of styrene but is also eponymous for the compound. The involvement of CYP99A3 had already been indicated by the strong suppression of momilactone biosynthesis when CYP99A3 was knocked-out in Oryza sativa. CYP99A3 was also able to catalyze the same oxidation sequence with 9β-stemod-13(17)-ene to form 9β-stemod-13(17)-en-19-oate via 9β-stemod-13(17)-en-19-ol and 9β-stemod-13(17)-en-19-al. Although those compounds have not yet been identified in Oryza it might provide indication towards the metabolic fate of the ambiguous 9β-stemod-13(17)-ene.
   follows step 2
7. geranylgeranyl pyrophosphate => (-)-ent-copalyl pyrophosphate (EC 5.5.1.13; 5.5.1.13-RXN)
   enzyme: ent-copalyl diphosphate synthase [Setaria italica], encoded by Seita.9G351400, Seita.9G262400, Seita.2G144900, Seita.1G203600
   enzyme: ent-copalyl diphosphate synthase [Zea mays], encoded by Zm00001eb167120
   enzyme: ent-copalyl diphosphate synthase, encoded by Pavir.9KG170400, Pavir.3KG444700, Pavir.1KG339400, Pavir.9NG385700
   enzyme: ent-copalyl diphosphate synthase [Oryza sativa], encoded by CPS1; evidence: PMID 15341631. Note: The OsCPS1 gene isolated from Oryza sativa encodes an ent-copalyl diphosphate synthase (ent-CPD synthase). This recombinant enzyme expressed as a GST-fusion in E.coli was shown to convert geranylgeranyl diphosphate (GGDP) into ent-copalyl diphosphate. Unlike the other ent-copalyl diphosphate synthase encoded by OsCyc2, which is apparently involved in phytoalexins biosynthesis, OsCPS1 is involved in gibberellins biosynthesis [PMID 15341631, 15075394].
   enzyme: ent-copalyl diphosphate synthase [Oryza sativa], encoded by Cyc2 (CYC2); evidence: PMID 15341631. Note: The OsCyc2 gene isolated from Oryza sativa encodes an ent-copalyl diphosphate synthase (ent-CPD synthase). This recombinant enzyme expressed as a GST-fusion in E.coli was shown to convert geranylgeranyl diphosphate (GGDP) into ent-copalyl diphosphate. Unlike the other ent-copalyl diphosphate synthase encoded by OsCPS1, which is apparently involved in gibberellins biosynthesis, OsCyc2 is involved in phytoalexins biosynthesis.
   enzyme: ent-copalyl pyrophosphate synthase [Zea mays], encoded by Zm00001d032961; evidence: PMID 7696880
   enzyme: ent-copalyl diphosphate synthase [Arabidopsis thaliana], encoded by CPS (AT4G02780); evidence: PMID 12805613, 7994182. Note: The Arabidopsis thaliana ga1 mutants are male-sterile dwarfs whose mutant phenotypes can be restored by application of exogenous gibberellin (GA). These mutants contain reduced levels of GAs and the ent-kaurene synthase activity in cell-free preparations from ga1 mutants is very low compared to wild-type. The functional study of the CPS (GA1) demonstrated that the protein encoded by this gene has ent-kaurene synthase A activity, which is responsible for the conversion of geranylgeranyl diphosphate (GGPP) into ent-kaurene biosynthesis intermediate: copalyl diphosphate (CPP). The gene was expressed in E.coli where it was shown to convert GGPP into CPP.
   enzyme: ent-copalyl diphosphate synthase [Zea mays], encoded by cpps2. Note: CPPS2, aka AN2 is an ent-copalyl diphosphate (ent-CPP) synthase from maize that has been functionally characterized following expression in E.coli and partial purification. The sequence associated with this enzyme was obtained from a maize inbred variety known as CO387 [PMID 16307364, 21402917]. A related CPPS protein, AN1 [anther ear1) from maize also has this enzymatic activity (Genbank Ref_Seq: NM_001111859, UniProt Q41771). However, while AN1 appears to be involved largely in gibberellin metabolism, CPPS2 is more likely to serve in the production of defense compounds, such as the kauralexins, because its transcript levels are upregulated in response to the fungal pathogens Fusarium graminearum, Ustilago maydis, and Rhizopus microsporus[PMID 18564380, 16307364, 21402917].
   enzyme: ent-kaurene synthase [Physcomitrium patens], encoded by CPS/KS; evidence: PMID 17064690. Note: A cDNA clone was isolated from the moss Physcomitrella patens and recombinantly expressed and characterized. The expressed protein is a bifunctional enzyme with similarity to the fungal bifunctional copalyl diphosphate synthase (CPS) and ent-kaurene synthase (KS). This enzyme catalyzes the conversion of all-trans-geranyl-geranyl diphosphate into ent-16-a-hydroxy-kaurene without the formation of the intermediate copalyl diphosphate as observed in higher plants. By mutation complementation studies, it was shown that the enzyme sequence has the signature motifs DVDD and DDYFD. The DVDD motif has the CPS actvity and the DDYFD has the KS activity.
8. (-)-ent-copalyl pyrophosphate => ent-pimara-8(14),15-diene + pyrophosphate (EC 4.2.3.30; RXN-7788)
   enzyme: ent-pimara-8(14),15-diene synthase [Oryza sativa], encoded by OsKS5; evidence: PMID 16861806. Note: The OsKS5 gene of Oryza sativa Japonica Group has been cloned, and a GST-fusion was expressed and purified. The recombinant enzyme was shown to catalyze a ent-pimara-8(14),15-diene synthase reaction. While ent-pimara-8(14),15-diene is known to be produced as a minor product by the enzyme ent-sandaracopimaradiene synthase, encoded by KS10, it is the sole product of this enzyme. The purpose of ent-pimara-8(14),15-diene is still unknown, though it has been established that it is not a precursor in the biosynthesis of either gibberellins or phytoalexins.
   enzyme: ent-pimara-8(14),15-diene synthase, encoded by Pavir.3NG231500, Pavir.3KG443700, Pavir.3KG443800
   enzyme: ent-sandaracopimaradiene synthase [Oryza sativa], encoded by LOC_Os12g30824; evidence: PMID 17872948, 16861806, 15388982. Note: The enzyme ent-sandaracopimaradiene synthase catalyzes the conversion of ent-copalyl diphosphate (ent-CDP) into ent-Sandaraco-primaradiene, an intermediate in the Oryzalexin A-F type of diterpene phytoalexin metabolism. Initially identified as a putative type-A diterpene cyclase gene, the Oryza sativa gene KS10 was heterologously expressed and functionally characterized. The enzyme was shown to catalyze the cyclization of ent-copalyl diphosphate (ent-CDP) into ent-sandaracopimaradiene primarily with minor traces of ent-pimara-8(14),15-diene which, due to its low abundance, is unlikely to be a hydrocarbon precursor of well-characterized rice phytoalexins. The enzyme did not catalyze the cyclization of syn-CDP.
9. (-)-ent-copalyl pyrophosphate => ent-cassa-12,15-diene + pyrophosphate (EC 4.2.3.28; RXN-4881)
   enzyme: ent-cassa-12,15-diene synthase [Oryza sativa], encoded by DTC1; located in plastid; evidence: PMID 14675427, 15280039. Note: The OsDTC1 gene isolated from Oryza sativa encodes an ent-cassa-12,15-diene synthase. This recombinant enzyme expressed as a GST-fusion in E.coli was shown to convert ent-copalyl diphosphate into ent-cassa-12,15-diene, a putative diterpene hydrocarbon precursor of the phytoalexin (-)-phytocassanes.
   follows step 7
10. (-)-ent-copalyl pyrophosphate => ent-sandaracopimaradiene + pyrophosphate (EC 4.2.3.29; RXN-4884)
   enzyme: ent-sandaracopimaradiene synthase [Setaria italica], encoded by Seita.2G144400
   enzyme: ent-sandaracopimaradiene synthase [Oryza sativa], encoded by KS10; evidence: PMID 15388982. Note: Initially identified as a putative type-A diterpene cyclase gene, the Oryza sativa gene KS10 was heterologously expressed and functionally characterized. The enzyme was shown to catalyze the cyclization of ent-copalyl diphosphate (ent-CDP) into ent-sandaracopimaradiene primarily with minor traces of ent-pimara-8(14),15-diene which, due to its low abundance, is unlikely to be a hydrocarbon precursor of well-characterized rice phytoalexins. The enzyme did not catalyze the cyclization of syn-CDP.
   enzyme: ent-sandaracopimaradiene synthase [Oryza sativa], encoded by LOC_Os12g30824; evidence: PMID 17872948, 16861806, 15388982. Note: The enzyme ent-sandaracopimaradiene synthase catalyzes the conversion of ent-copalyl diphosphate (ent-CDP) into ent-Sandaraco-primaradiene, an intermediate in the Oryzalexin A-F type of diterpene phytoalexin metabolism. Initially identified as a putative type-A diterpene cyclase gene, the Oryza sativa gene KS10 was heterologously expressed and functionally characterized. The enzyme was shown to catalyze the cyclization of ent-copalyl diphosphate (ent-CDP) into ent-sandaracopimaradiene primarily with minor traces of ent-pimara-8(14),15-diene which, due to its low abundance, is unlikely to be a hydrocarbon precursor of well-characterized rice phytoalexins. The enzyme did not catalyze the cyclization of syn-CDP.
   follows step 7
11. 9α-copalyl pyrophosphate => (-)-9β-pimara-7,15-diene + pyrophosphate (EC 4.2.3.35; RXN-4883)
   enzyme: 9β-pimara-7,15-diene synthase [Oryza sativa], encoded by DTS2; located in plastid; evidence: PMID 15299118, 15388982. Note: The OsDTS2 gene isolated from Oryza sativa encodes an syn-pimara-7,15-diene synthase. This recombinant enzyme expressed as a GST-fusion in E.coli was shown to convert syn-copalyl diphosphate into syn-pimara-7,15-diene, a putative diterpene hydrocarbon precursor of the phytoalexin/allochemical momilactones. It was reported that the plastidial transit peptide hinders folding of the full-length protein when expressed in vitro.
   follows step 1
12. 9α-copalyl pyrophosphate => stemar-13-ene + pyrophosphate (EC 4.2.3.33; RXN-4882)
   enzyme: stemar-13-ene synthase [Oryza sativa], encoded by DTC2; located in plastid; evidence: PMID 15280039. Note: The OsDTC2 gene isolated from Oryza sativa encodes an stemar-13-ene synthase. This recombinant enzyme expressed as a GST-fusion in E.coli was shown to convert syn-copalyl diphosphate into stemar-13-ene, a putative diterpene hydrocarbon precursor of the phytoalexin oryzalexin S. Stemar-13-ene was shown to accumulate in chitin-elicited rice cells and UV-irradiated rice leaves, in good accordance with the observed increase of OsDTC2 mRNA levels under those stress conditions.
   follows step 1

Genes (30): Pavir.2KG192900, Cyc1, Zm00001eb415420, Seita.1G203600, Seita.2G144400, KS11, CYP99A3, Seita.9G351400, Zm00001eb167120, Pavir.9KG170400, Pavir.3KG444700, CPS1, Cyc2, Seita.9G262400, Zm00001d032961, Pavir.1KG339400, Pavir.9NG385700, CPS, cpps2, CPS/KS, Seita.2G144900, OsKS5, Pavir.3NG231500, Pavir.3KG443700, LOC_Os12g30824, Pavir.3KG443800, DTC1, KS10, DTS2, DTC2
